MNXR176036: RXN-11419.c

Reaction: 9-methylthiononanonitrile oxide + H(+) + NADPH = (E)-9-(methylsulfanyl)nonanal oxime + NADP(+) + H2O
Mass and charge balanced.
Compounds:
- 9-methylthiononanonitrile oxide (MNXM1105012; seedM:cpd23404), C10H21NO2S, charge 0, SMILES CSCCCCCCCCC[N+](=O)[O-]
- H(+) (MNXM1; mnx:PROTON), H, charge 1, SMILES [H+]
- NADPH (MNXM738702; chebi:57783), C21H26N7O17P3, charge -4, SMILES NC(=O)C1=CN([C@@H]2O[C@H](COP(=O)([O-])OP(=O)([O-])OC[C@H]3O[C@@H](N4C=NC5=C4N=CN=C5N)[C@H](OP(=O)([O-])[O-])[C@@H]3O)[C@@H](O)[C@H]2O)C=CC1
- (E)-9-(methylsulfanyl)nonanal oxime (MNXM3523; chebi:134685), C10H21NOS, charge 0, SMILES CSCCCCCCCC/C=N/O
- NADP(+) (MNXM5; chebi:58349), C21H25N7O17P3, charge -3, SMILES NC(=O)C1=CC=C[N+]([C@@H]2O[C@H](COP(=O)([O-])OP(=O)([O-])OC[C@H]3O[C@@H](N4C=NC5=C4N=CN=C5N)[C@H](OP(=O)([O-])[O-])[C@@H]3O)[C@@H](O)[C@H]2O)=C1
- H2O (WATER; mnx:WATER), H2O, charge 0, SMILES [H]O[H]

The same reaction in each source database:
- ModelSEED rxn21806 (RXN-11419.c): H2O + NADP + 9-Methylthiononanaldoxime = NADPH + 2 H+ + 9-methylthiononanonitrile oxide
- ModelSEED rxn21807 (RXN-11419.v): H2O + NADP + 9-Methylthiononanaldoxime = NADPH + 2 H+ + 9-methylthiononanonitrile oxide
